# CABCOCO1
Organism: Homo sapiens
Identifier: Q8IVU9
Protein name: Ciliary-associated calcium-binding coiled-coil protein 1

Regulation collected from pathway and interaction resources:
- AR (Androgen receptor) regulates transcription of CABCOCO1 [HTRIdb; PMID 20610535]
- FOXP3 (Forkhead box protein P3) regulates transcription of CABCOCO1 [HTRIdb; PMID 20554955]

Intercellular roles and location: intracellular